Pathway: curamycin biosynthesis
Organism: Streptomyces cyaneus (Streptomyces curacoi)

Class: Antibiotic biosynthesis

Member: Putative polyketide beta-ketoacyl synthase 1, gene curA, UniProt Q02578, EC 2.3.1.-
Member: Putative polyketide beta-ketoacyl synthase 2, gene curB, UniProt Q02579, EC 2.3.1.-
Member: Polyketide synthase CurC, gene curC, UniProt Q02586
Member: Polyketide synthase CurD, gene curD, UniProt Q02587
Member: Curamycin polyketide synthase acyl carrier protein, gene curE, UniProt Q02570
  Function: Acyl carrier protein.
Member: Putative polyketide cyclase, gene curF, UniProt Q02572
Member: Polyketide synthase CurG, gene curG, UniProt Q02588
